Reaction: 7'-O-demethylcephaeline + S-adenosyl-L-methionine = cephaeline + S-adenosyl-L-homocysteine + H(+)
Mass and charge balanced.

The same reaction in each source database:
- KEGG: 7'-O-Dmethylcephaeline + S-Adenosyl-L-methionine <=> Cephaeline + S-Adenosyl-L-homocysteine
- MetaCyc: S-adenosyl-L-methionine + 7'-O-demethylcephaeline => cephaeline + S-adenosyl-L-homocysteine + H+
- Rhea: 7'-O-demethylcephaeline + S-adenosyl-L-methionine = cephaeline + S-adenosyl-L-homocysteine + H(+)
- ModelSEED: S-Adenosyl-L-methionine + 7'-O-demethylcephaeline = S-Adenosyl-homocysteine + H+ + Cephaeline

Names: S-adenosyl-L-methionine:7'-O-demethylcephaeline 7'-O-methyltransferase; 7'-O-demethylcephaeline methyltransferase
EC numbers: 2.1.1; 2.1.1.-; 2.1.1.395 (7'-O-demethylcephaeline methyltransferase)
Source identifiers: KEGG R11685, MetaCyc RXN-13795, Rhea 80555, ModelSEED rxn45747
MetaNetX MNXR118306
